Pathway figure: Relationship between the overexpression of YY1 and autophagy
Paper: Linking Autophagy and the Dysregulated NFκB/SNAIL/YY1/RKIP/PTEN Loop in Cancer: Therapeutic Implications. Benjamin Bonavida. Crit Rev Oncog. 2018;23(5-6):307-320. PMC6370039, F5
Possible Homo sapiens genes, matched automatically to the figure's text: PTEN, YY1, FAS, CDH1, ATG5
Possible Mus musculus genes, matched automatically to the figure's text: Pten, Yy1, Fas, Cdh1, Atg5

Caption: Relationship between the overexpression of YY1 and autophagy. In the majority of human tissues, YY1 is overexpressed, in part because of hyperactivation of NFκB. The overexpression of YY1 has several manifestations: (1) overexpression of SNAIL, inhibition of E-cadherin, and induction of EMT and crosstalk with autophagy; (2) inhibition of PTEN and maintaining activation of the P13K/AKT pathway, resulting in autophagy; and (3) inhibition of miR30A, leading to expression of Atg5 and Beclin-1 and to autophagy (solid lines). The downregulation of YY1 expression results in processes opposite to those leading to YY1 overexpression (dashed lines).
